ITPRIPL2 (Homo sapiens): relations recorded in Comparative Toxicogenomics Database
This database curates links between chemicals and genes. Its gene-to-gene pairs are inferred by rule, often only because both genes are linked to the same chemical, so the cited papers may not show a direct effect.

ITPRIPL2 has its expression controlled by INS [PMID 28628672]; NOG [PMID 27188386].
ITPRIPL2 has its state changed by AQP7 [PMID 11972053, 32406909]; AQP9 [PMID 11972053, 19341753, 32406909]; AS3MT [PMID 28537708, 32406909]; CTSL [PMID 23968587, 32406909]; GSTO1 [PMID 16930657, 32406909]; PNP [PMID 12928150, 19248796, 32406909]; SLCO1B1 [PMID 16479312, 32406909].
ITPRIPL2 is affected by 2-palmitoylglycerol [PMID 37199045]; 3-isobutyl-1-methyl-7H-xanthine [PMID 28628672]; 4,4'-sulfonyldiphenol [PMID 28628672]; FR900359 [PMID 37730182]; acrolein [PMID 32699268]; all-trans-retinoic acid [PMID 21934132, 23724009]; alpha-pinene [PMID 32699268]; arsenite(3-) [PMID 32406909]; belinostat [PMID 27188386]; benzo[a]pyrene [PMID 26238291, 27901495]; benzo[a]pyrene diol epoxide I [PMID 20018196]; bisphenol A [PMID 31601247]; butanal [PMID 26079696]; carbamazepine [PMID 25979313]; cyclosporin A [PMID 25562108]; dexamethasone [PMID 28628672]; diuron [PMID 35967413]; dorsomorphin [PMID 27188386]; ethyl methanesulfonate [PMID 23649840]; formaldehyde [PMID 23649840]; fulvestrant [PMID 31601247]; indometacin [PMID 28628672]; leflunomide [PMID 28988120]; methyl methanesulfonate [PMID 23649840]; ozone [PMID 32699268].
ITPRIPL2 is affected by paracetamol [PMID 21420995, 33387578]; phenylmercury acetate [PMID 26272509, 27188386]; temozolomide [PMID 31758290]; thapsigargin [PMID 29453283]; thimerosal [PMID 27188386]; trichostatin A [PMID 26272509, 27188386]; urethane [PMID 28818685]; valproic acid [PMID 23179753, 24935251, 25979313, 27188386, 29154799]; volatile organic compound [PMID 32699268]; vorinostat [PMID 27188386].
ITPRIPL2 is in a complex with G3BP1.